MNXR157773: Glucosyltransferase III LPS core synthesis min

Reaction: Glucosyl-galactosyl-glucosyl-inner-core-oligosaccharide-lipid-A min + UDP-alpha-D-glucose = Glucosyl-glucosyl-galactosyl-glucosyl-inner-core-oligosaccharide-lipid-A min + UDP
Not balanced or not checked.

The same reaction in each source database:
- BiGG GLCTR3min (Glucosyltransferase III LPS core synthesis min): H+ + UDP C9H11N2O12P2 + Glucosyl-glucosyl-galactosyl-glucosyl-inner-core-oligosaccharide-lipid-A min = UDPglucose + Glucosyl-galactosyl-glucosyl-inner-core-oligosaccharide-lipid-A min
